evgLAS
Escherichia coli K-12 MG1655, RegulonDB 14.5

Location: 2483729-2487967, forward strand
Promoter sequences: the transcription start is the capital letter

Genes in order:
1. evgL (b4781): protein EvgL
2. evgA (b2369): DNA-binding transcriptional activator EvgA
3. evgS (b2370): sensor histidine kinase EvgS

Transcription units:
- evgL, evgA, evgS, from promoter evgLp2 (sigma70), start -98 from evgL, sequence atcggtacaatccctgattttattgttgacatttcatttatgccgactatttatatggtaTacttgtcgaattatcttaaa; activated by EvgA-phosphorylated; repressed by H-NS. Weak evidence, PMID 8125343, 23274360, 32571968.
- evgL, evgA, evgS, from promoter evgLp1 (sigma38), start -88 from evgL, sequence tccctgattttattgttgacatttcatttatgccgactatttatatggtatacttgtcgaAttatcttaaaggaagctcag; activated by EvgA-phosphorylated; repressed by H-NS. Weak evidence, PMID 8125343, 23274360, 32571968.
